GJA1 (gap junction protein alpha 1)
Homo sapiens, PhosphoSitePlus regulatory sites

Protein type: Channel, misc.; Membrane protein, integral; Membrane protein, multi-pass; Motility/polarity/chemotaxis
UniProt: P17302

Modified sites with a known effect (17):
- Y247 phosphorylation: VKGKSDPyHATSGAL | function: intracellular localization; protein conformation | PMID 23828237; 30448479; 37189407
- S255 phosphorylation: HATSGALsPAKDCGS | function: molecular association, regulation; intracellular localization; activity, inhibited; protein conformation | process: endocytosis, induced; cell growth, inhibited | protein binding: FLNB (disrupted); CLTA (induced) | PMID 15605363; 22737133; 23828237; 24492000; 26161412; 36164986
- S262 phosphorylation: SPAKDCGsQKYAYFN | function: molecular association, regulation; intracellular localization; protein conformation | process: cell cycle regulation; endocytosis, induced; cell growth, inhibited; apoptosis, inhibited; cell growth, altered | protein binding: KCNJ8 (induced); KCNJ8 (disrupted); CLTA (induced) | PMID 15605363; 16718370; 22737133; 22960107; 23828237; 24492000; 24815185
- Y265 phosphorylation: KDCGSQKyAYFNGCS | function: molecular association, regulation; intracellular localization; protein processing; activity, inhibited; protein conformation; phosphorylation | process: signaling pathway regulation | protein binding: Src (induced); ZO1 (induced); DBN1 (disrupted) | note: inhibits pregnancy-adapted Ca2+ response; induces phosphorylation of  Y313 and Y247 | PMID 11035005; 23828237; 26033246; 30448479
- S279 phosphorylation: SSPTAPLsPMSPPGY | function: protein degradation; protein stabilization; molecular association, regulation; ubiquitination; intracellular localization; activity, inhibited; protein conformation | process: carcinogenesis, induced; carcinogenesis, inhibited; cell motility, induced; apoptosis, induced; cell growth, inhibited; signaling pathway regulation; endocytosis, induced; cell growth, induced; cytoskeletal reorganization | protein binding: CLTA (induced) | PMID 15958277; 18047584; 22737133; 23828237; 24399133; 24492000; 24742583; 26033246; 33255329; 35949588
- S282 phosphorylation: TAPLSPMsPPGYKLV | function: protein degradation; protein stabilization; molecular association, regulation; ubiquitination; intracellular localization; activity, inhibited; protein conformation | process: endocytosis, induced; carcinogenesis, inhibited; apoptosis, induced; cytoskeletal reorganization; signaling pathway regulation | protein binding: CLTA (induced) | note: gap junction regulation; inhibits pregnancy-adapted Ca2+ response | PMID 15958277; 18047584; 23828237; 24399133; 24492000; 24742583; 26033246; 33255329
- Y286 phosphorylation: SPMSPPGyKLVTGDR | domain Connexin43 | function: protein degradation; ubiquitination | PMID 24399133
- Y313 phosphorylation: SEQNWANySAEQNRM | domain Connexin43 | function: molecular association, regulation; intracellular localization | protein binding: DBN1 (disrupted) | PMID 30448479
- S325 phosphorylation: NRMGQAGsTISNSHA | domain Connexin43 | function: protein conformation | PMID 23828237
- S328 phosphorylation: GQAGSTIsNSHAQPF | domain Connexin43 | function: intracellular localization; protein conformation; phosphorylation | process: transcription, altered | note: primes phosphorylation at other sites | PMID 23828237; 38254663
- S330 phosphorylation: AGSTISNsHAQPFDF | domain Connexin43 | function: protein conformation | PMID 23828237
- S364 phosphorylation: AIVDQRPsSRASSRA | function: protein conformation | PMID 23828237
- S365 phosphorylation: IVDQRPSsRASSRAS | function: protein conformation | PMID 23828237
- S368 phosphorylation: QRPSSRAsSRASSRP | function: receptor internalization, induced; protein degradation; protein stabilization; molecular association, regulation; activity, inhibited; activity, induced; intracellular localization; protein conformation | process: endocytosis, induced; carcinogenesis, inhibited; cell motility, induced; apoptosis, induced; cell motility, altered | protein binding: CLTA (induced) | note: induces wound healing; Inhibits intercellular communication | PMID 15534005; 17724204; 23828237; 24492000; 24742583; 31365296; 37231448; 38375220
- S369 phosphorylation: RPSSRASsRASSRPR | function: intracellular localization; protein conformation | note: gap junction communication;  trophoblast cell fusion and syncytial hormone production; assembly of Cx43 at the plasma membrane | PMID 23828237; 29259079
- S372 phosphorylation: SRASSRAsSRPRPDD | function: protein conformation | PMID 23828237
- S373 phosphorylation: RASSRASsRPRPDDL | function: activity, induced; molecular association, regulation; intracellular localization; protein conformation | protein binding: ZO1 (disrupted); ITGA5 (induced) | note: gap junction communication;  trophoblast cell fusion and syncytial hormone production; assembly of Cx43 at the plasma membrane | PMID 23828237; 24213533; 24563481; 29259079
